# CRK13
Organism: Arabidopsis thaliana
Protein name: Cysteine-rich receptor-like protein kinase 13

Ligands in cell-cell communication lists:
1. AT2G34810: listed by PlantPhoneDB; from STRING
2. PAP3 (Purple acid phosphatase 3): listed by PlantPhoneDB; from IntAct; from BIOGRID